Pathway figure: Differential role for endocytosis in receptor-dependent Nox1 generation of ROS and activation of cellular signalling
Paper: A Differential Role for Endocytosis in Receptor-Mediated Activation of Nox1. Francis J. Miller, et al. Antioxid Redox Signal. 2010 Mar 1;12(5):583-593. PMC2861543, F6
Possible Homo sapiens genes, matched automatically to the figure's text: EGFR, NOX1, ATF1

Caption: Differential role for endocytosis in receptor-dependent Nox1 generation of ROS and activation of cellular signalling. In vascular SMC, TNF-α induces a Nox1-dependent, dynamin-dependent, endosomal generation of ROS with subsequent activation of PI3K-Akt-ATF-1 pathway. In contrast, thrombin activates Nox1 to transactivate the EGFR via metalloproteinase (MP)-mediated shedding of EGF-like ligands, with subsequent amplification of dynamin-independent ROS generation. Activation of PI3K-Akt-ATF-1 by thrombin is inhibited by dn-dynamin, consistent with its dependence on internalization of the activated EGFR. Internalization of receptor complexes is important in the temporal regulation of signaling.
